MNXR170775: reaction in the MetaNetX namespace

Reaction: AH2 (MNXM1105763) + all-trans-beta-carotene (MNXM1108250) + O2 (MNXM735438) = 4-hydroxy-all-trans-beta-carotene (MNXM148288) + A (MNXM35) + H2O (WATER)
Not balanced or not checked.
Compounds:
- AH2 (MNXM1105763; chebi:17499), H4*, charge 0, SMILES [H][*]([H])([H])[H]
- all-trans-beta-carotene (MNXM1108250; chebi:17579), C40H56, charge 0, SMILES CC1=C(/C=C/C(C)=C/C=C/C(C)=C/C=C/C=C(C)/C=C/C=C(C)/C=C/C2=C(C)CCCC2(C)C)C(C)(C)CCC1
- O2 (MNXM735438; chebi:15379), O2, charge 0, SMILES O=O
- 4-hydroxy-all-trans-beta-carotene (MNXM148288; chebi:140677), C40H56O, charge 0, SMILES CC1=C(/C=C/C(C)=C/C=C/C(C)=C/C=C/C=C(C)/C=C/C=C(C)/C=C/C2=C(C)C(O)CCC2(C)C)C(C)(C)CCC1
- A (MNXM35; chebi:13193), H4*, charge 0, SMILES [H][*]([H])([H])[H]
- H2O (WATER; mnx:WATER), H2O, charge 0, SMILES [H]O[H]

The same reaction in each source database:
- Rhea 56724: all-trans-beta-carotene + AH2 + O2 = 4-hydroxy-all-trans-beta-carotene + A + H2O
